Reaction: NAD+ + O-Phospho-4-hydroxy-L-threonine <-> NADH + H+ + CO2 + 3-Amino-2-oxopropyl phosphate (SABIO-RK)